2-isopropylmalate synthase (leuA, b0074, UniProt P09151); also called Alpha-IPM synthase, Alpha-isopropylmalate synthase

Organism: Escherichia coli K-12 MG1655
EC: 2.3.3.13
General function: Involved in 2-isopropylmalate synthase activity
Specific function: Catalyzes the condensation of the acetyl group of acetyl-CoA with 3-methyl-2-oxobutanoate (2-oxoisovalerate) to form 3-carboxy-3-hydroxy-4-methylpentanoate (2-isopropylmalate)

Reactions:
3-Methyl-2-oxovaleric acid + Water + Acetyl-CoA => Coenzyme A + Hydrogen ion + 2-Isopropylmalic acid

Pathways:
Leucine Biosynthesis (PW000811); Operon: leucine biosynthesis (PW001880); Secondary Metabolite: Leucine biosynthesis (PW000980); Secondary Metabolites: Valine and I-leucine biosynthesis from pyruvate (PW000978)

Metabolites:
2-Isopropylmalic acid; 3-Carboxy-3-hydroxy-isocaproate; 3-Methyl-2-oxovaleric acid; a-Ketoisovaleric acid; Acetyl-CoA; alpha-Ketoisovaleric acid; Coenzyme A; Hydrogen ion; Water

Gene Ontology:
Function: 2-isopropylmalate synthase activity; catalytic activity; transferase activity; transferase activity, transferring acyl groups; transferase activity, transferring acyl groups, acyl groups converted into alkyl on transfer
Process: branched chain family amino acid metabolic process; carboxylic acid metabolic process; cellular amino acid and derivative metabolic process; cellular amino acid metabolic process; cellular metabolic process; leucine biosynthetic process; leucine metabolic process; metabolic process; organic acid metabolic process; oxoacid metabolic process

References:
PMID 9278503, PMID 16738553, PMID 9298646, PMID 6171647, PMID 1630901